Organism: Bos taurus
Type: enzyme
EC: 6.1.1.11
General function: Translation, ribosomal structure and biogenesis
Specific function: Catalyzes the attachment of serine to tRNA(Ser). Is also probably able to aminoacylate tRNA(Sec) with serine, to form the misacylated tRNA L-seryl-tRNA(Sec), which will be further converted into selenocysteinyl-tRNA(Sec).

Pathways:
Aminoacyl-tRNA biosynthesis; L-seryl-tRNA(Sec) from L-serine and tRNA(Sec): step 1/1; Selenocysteinyl-tRNA(Sec) biosynthesis

Associated metabolites:
L-Serine

Protein: Seryl-tRNA synthetase, mitochondrial (gene SARS2, UniProt Q9N0F3, BMDBP00084)